Lpxn: innate immunity interactions
Curated in InnateDB. Organism: Mus musculus.

Lpxn interacts with Irf8 (physical association; Lpxn dna). chromatin immunoprecipitation array, macrophage, ascites, PMID 21731497
Stat4 interacts with Lpxn (transcriptional regulation; Lpxn dna). chromatin immunoprecipitation array, CD4-positive helper T cell, PMID 19710469